# 2,3-dihydroxybenzenesulfonate 2,3-dioxygenase
KEGG reaction R07795

[Equation]
3-Sulfocatechol + Oxygen + H2O <=> 2-Hydroxymuconate + Sulfite

[Compounds]
  H2O (C00001, H2O)
  Oxygen (C00007, O2)
  Sulfite (C00094, H2SO3)
  2-Hydroxymuconate (C02501, C6H6O5)
  3-Sulfocatechol (C06336, C6H6O5S)

[Substrate-product pairs]
  2-Hydroxymuconate / 3-Sulfocatechol (RC01914)

[Pathways]
  Benzoate degradation (map00362)
  Microbial metabolism in diverse environments (map01120)

[Enzymes]
  catechol 2,3-dioxygenase (EC 1.13.11.2)

[Orthologs]
  catechol 2,3-dioxygenase (dmpB, xylE, K00446)
  catechol 2,3-dioxygenase (catE, K07104)
